Organism: Pseudomonas aeruginosa PAO1
Source: Abasy Atlas

Repressed targets (3):
- oprJ (PA4597), Multidrug efflux outer membrane protein OprJ: strong evidence
- mexD (PA4598), resistance-nodulation-cell division (RND) multidrug efflux transporter MexD: strong evidence
- mexC (PA4599), resistance-nodulation-cell division (RND) multidrug efflux membrane fusion protein MexC: strong evidence

Regulon: PA4596 regulon
Regulator gene: transcriptional regulator
